Alleviating Effects of Black Soybean Peptide on Oxidative Stress Injury Induced by Lead in PC12 Cells via Keap1/Nrf2/TXNIP Signaling Pathway
Alleviating Effects of Black Soybean Peptide on Oxidative Stress Injury Induced by Lead in PC12 Cells via Keap1/Nrf2/TXNIP Signaling Pathway. Ning Li, et al. Nutrients. 2022 Aug;14(15):3102. PMC9370349, F1

Mechanism of action of BSP1, BSP3, and BSP4 in mitigating oxidative stress due to lead exposure.

Candidate Homo sapiens genes, from OCR of the figure and alias matching: CAT, KEAP1, TXNIP
